IL4R: pathway-derived functional interactions
Reactome functional interaction network. Organism: Homo sapiens.

IL4R acts on [activation, catalysis, same complex, shared input] SHC1.
IL4R acts on [activation, same complex, shared input] PTPN6.
IL4R acts on [activation] CBL, ETS1, MAPK14, PIK3CA, PIK3R1, STAT5A, STAT5B.
IL4R acts on [catalysis, same complex, shared input] IRS1, IRS2.
IL4R acts on [catalysis] PIK3CB, SLA2, SOS1, SOS2.
IL4R is acted on by [expression control, same complex, shared input] STAT3.
IL4R is functionally linked, without direction, to [activation, inhibition, same complex, shared input] STAT6.
IL4R is functionally linked, without direction, to [same complex, same reaction, shared input] IL2RG, IL4, JAK1, JAK3.
IL4R is functionally linked, without direction, to [same complex, shared input] CXCL8, CXCR2, DOK2, FES, GRB2, IL12RB1, IL12RB2, IL13, IL13RA1, IL15, IL21, IL2RB, IL6ST, INPP5D, JAK2, STAT1, TYK2.
IL4R is functionally linked, without direction, to [same reaction] CD40LG.
IL4R is inhibited by (-) [inhibition, same complex, shared input] SOCS5.
IL4R is inhibited by (-) [inhibition] SOCS1.